Organism: Staphylococcus aureus (strain Newman)

Sub-pathway: L-tryptophan from chorismate
Step 2 of 5: Anthranilate phosphoribosyltransferase, gene trpD (NWMN_1281), UniProt A6QGS1, EC 2.4.2.18
  N-(5-phospho-beta-D-ribosyl)anthranilate + diphosphate = 5-phospho-alpha-D-ribose 1-diphosphate + anthranilate [RHEA:11768]
  Cofactors: Mg(2+)
  Evidence for the pathway: by sequence model
Step 4 of 5: Indole-3-glycerol phosphate synthase, gene trpC (NWMN_1282), UniProt A6QGS2, EC 4.1.1.48
  1-(2-carboxyphenylamino)-1-deoxy-D-ribulose 5-phosphate + H(+) = (1S,2R)-1-C-(indol-3-yl)glycerol 3-phosphate + CO2 + H2O [RHEA:23476]
  Evidence for the pathway: by sequence model
Step 5 of 5: Tryptophan synthase alpha chain, gene trpA (NWMN_1285), UniProt A6QGS5, EC 4.2.1.20
  (1S,2R)-1-C-(indol-3-yl)glycerol 3-phosphate + L-serine = D-glyceraldehyde 3-phosphate + L-tryptophan + H2O [RHEA:10532]
  Evidence for the pathway: by sequence model
Step 5 of 5: Tryptophan synthase beta chain, gene trpB (NWMN_1284), UniProt A6QGS4, EC 4.2.1.20
  (1S,2R)-1-C-(indol-3-yl)glycerol 3-phosphate + L-serine = D-glyceraldehyde 3-phosphate + L-tryptophan + H2O [RHEA:10532]
  Cofactors: pyridoxal 5'-phosphate
  Evidence for the pathway: by sequence model

Pathway: L-tryptophan biosynthesis (amino-acid biosynthesis) in Staphylococcus aureus (strain Newman).
